# Gabrb3 (gamma-aminobutyric acid type A receptor subunit beta 3)

Organism: Rattus norvegicus
Source: PhosphoSitePlus regulatory sites

Modified sites with a known effect (1):
- S384 phosphorylation: EMNEVAGsVGDTRNS | domain Neur_chan_memb | function: receptor internalization, induced | process: signaling pathway regulation | note: Ca2+/CaMKII-mediated signaling pathway | PMID 30820888

Protein type: Channel, chloride; Channel, ligand-gated; Membrane protein, integral; Membrane protein, multi-pass; Transporter; Transporter, ion channel
UniProt: NP_058761
